Organism: Bos taurus
Type: enzyme
General function: Involved in calcium ion binding
Specific function: Regulatory subunit of lactose synthase, changes the substrate specificity of galactosyltransferase in the mammary gland making glucose a good acceptor substrate for this enzyme. This enables LS to synthesize lactose, the major carbohydrate component of milk. In other tissues, galactosyltransferase transfers galactose onto the N-acetylglucosamine of the oligosaccharide chains in glycoproteins.

Reactions
D-Glucose + Uridine diphosphategalactose => Uridine 5'-diphosphate + Alpha-Lactose

Associated metabolites
Calcium

Protein: Alpha-lactalbumin (gene LALBA, UniProt P00711, BMDBP01304, locus 5q21)